# ASIC3
Organism: Homo sapiens
Identifier: Q9UHC3
Protein name: Acid-sensing ion channel 3

Regulation collected from pathway and interaction resources:
- CSNK2A1 (Casein kinase II subunit alpha) acts on ASIC3 [HPRD, PhosphoPoint, PhosphoSite, iPTMnet; PMID 9886053]
- PRKCA (Protein kinase C alpha type) acts on ASIC3 [PhosphoSite; PMID 9886053]
- Signalling regulators without a cited paper, each inhibits ASIC3: CFTR [Wang]
- Signalling regulators without a cited paper, each acts on ASIC3: REN [EMBRACE, Fantom5, STRING, iTALK]
- AR (Androgen receptor) regulates transcription of ASIC3 [HTRIdb; PMID 20610535]
- SMAD3 (SMAD family member 3) represses transcription of ASIC3 [ExTRI, GEREDB, NTNU.Curated; PMID 18466073]
- Phosphorylation at Ser5 by CSNK2A1 [HPRD, KEA; PMID 9886053]
- Phosphorylation at Ser39 by PRKCA [KEA; PMID 9886053]
- Phosphorylation at Ser478 by PRKCA [KEA; PMID 9886053]
- Phosphorylation at Ser491 by PRKCA [KEA; PMID 9886053]
- Phosphorylation at Ser493 by PRKCA [KEA; PMID 9886053]
- Phosphorylation at Ser521 by PRKCA [KEA; PMID 9886053]
- Phosphorylation at Ser537 by PRKCA [KEA; PMID 9886053]
- Binding partners, no direction known: GOPC [HPRD, Lit-BM-17; PMID 15317815]; LIN7B [HPRD, Lit-BM-17; PMID 15317815]

Intercellular roles and location: intracellular, ion channel, plasma membrane, receptor, transmembrane, transporter